# C1b-C1c:*-O1a:C1c+C3b-C1c+C3b
KEGG reaction class RC03541 (atom-type changes at the reaction centre, the different atoms and the matched atoms)

[Substrate-product pairs]
* gamma-L-Glutamyl-L-propargylglycine / L-gamma-Glutamyl-(3R)-L-beta-ethynylserine

[Reactions]
* gamma-L-Glutamyl-L-propargylglycine + 2-Oxoglutarate + Oxygen <=> L-gamma-Glutamyl-(3R)-L-beta-ethynylserine + Succinate + CO2 (R12411)

[Pathways]
* Biosynthesis of various other secondary metabolites (rn00997)
* Metabolic pathways (rn01100)
* Biosynthesis of secondary metabolites (rn01110)

[Orthologs]
* L-gamma-glutamyl-L-propargylglycine hydroxylase [EC:1.14.11.-] (K23673)
